Chlorpyrifos (part 4 of 8)
Rattus norvegicus, Comparative Toxicogenomics Database, MeSH D004390

- [azoxystrobin co-treated with 2-chloro-N-(4-chlorobiphenyl-2-yl)nicotinamide co-treated with Chlorpyrifos co-treated with Glyphosate co-treated with imidacloprid co-treated with Thiabendazole] results in increased methylation of PARPBP gene (PMID 33854195)
- [azoxystrobin co-treated with 2-chloro-N-(4-chlorobiphenyl-2-yl)nicotinamide co-treated with Chlorpyrifos co-treated with Glyphosate co-treated with imidacloprid co-treated with Thiabendazole] results in decreased expression of PDLIM1 mRNA (PMID 33854195)
- [azoxystrobin co-treated with 2-chloro-N-(4-chlorobiphenyl-2-yl)nicotinamide co-treated with Chlorpyrifos co-treated with Glyphosate co-treated with imidacloprid co-treated with Thiabendazole] results in increased expression of PDP1 mRNA (PMID 33854195)
- [azoxystrobin co-treated with 2-chloro-N-(4-chlorobiphenyl-2-yl)nicotinamide co-treated with Chlorpyrifos co-treated with Glyphosate co-treated with imidacloprid co-treated with Thiabendazole] results in decreased methylation of PDZD2 gene (PMID 33854195)
- [azoxystrobin co-treated with 2-chloro-N-(4-chlorobiphenyl-2-yl)nicotinamide co-treated with Chlorpyrifos co-treated with Glyphosate co-treated with imidacloprid co-treated with Thiabendazole] results in decreased expression of PER1 mRNA (PMID 33854195)
- [azoxystrobin co-treated with 2-chloro-N-(4-chlorobiphenyl-2-yl)nicotinamide co-treated with Chlorpyrifos co-treated with Glyphosate co-treated with imidacloprid co-treated with Thiabendazole] results in increased expression of PER3 mRNA (PMID 33854195)
- [azoxystrobin co-treated with 2-chloro-N-(4-chlorobiphenyl-2-yl)nicotinamide co-treated with Chlorpyrifos co-treated with Glyphosate co-treated with imidacloprid co-treated with Thiabendazole] results in decreased expression of PGK1 mRNA (PMID 33854195)
- [azoxystrobin co-treated with 2-chloro-N-(4-chlorobiphenyl-2-yl)nicotinamide co-treated with Chlorpyrifos co-treated with Glyphosate co-treated with imidacloprid co-treated with Thiabendazole] results in increased expression of PIAS3 mRNA (PMID 33854195)
- [azoxystrobin co-treated with 2-chloro-N-(4-chlorobiphenyl-2-yl)nicotinamide co-treated with Chlorpyrifos co-treated with Glyphosate co-treated with imidacloprid co-treated with Thiabendazole] results in increased expression of PIP4P1 mRNA (PMID 33854195)
- [azoxystrobin co-treated with 2-chloro-N-(4-chlorobiphenyl-2-yl)nicotinamide co-treated with Chlorpyrifos co-treated with Glyphosate co-treated with imidacloprid co-treated with Thiabendazole] results in increased expression of PLEKHG5 mRNA (PMID 33854195)
- [azoxystrobin co-treated with 2-chloro-N-(4-chlorobiphenyl-2-yl)nicotinamide co-treated with Chlorpyrifos co-treated with Glyphosate co-treated with imidacloprid co-treated with Thiabendazole] results in increased expression of PLK2 mRNA (PMID 33854195)
- [azoxystrobin co-treated with 2-chloro-N-(4-chlorobiphenyl-2-yl)nicotinamide co-treated with Chlorpyrifos co-treated with Glyphosate co-treated with imidacloprid co-treated with Thiabendazole] results in decreased methylation of PLPP4 gene (PMID 33854195)
- [azoxystrobin co-treated with 2-chloro-N-(4-chlorobiphenyl-2-yl)nicotinamide co-treated with Chlorpyrifos co-treated with Glyphosate co-treated with imidacloprid co-treated with Thiabendazole] results in decreased expression of PMVK mRNA (PMID 33854195)
- [azoxystrobin co-treated with 2-chloro-N-(4-chlorobiphenyl-2-yl)nicotinamide co-treated with Chlorpyrifos co-treated with Glyphosate co-treated with imidacloprid co-treated with Thiabendazole] results in decreased expression of PNKD mRNA (PMID 33854195)
- [azoxystrobin co-treated with 2-chloro-N-(4-chlorobiphenyl-2-yl)nicotinamide co-treated with Chlorpyrifos co-treated with Glyphosate co-treated with imidacloprid co-treated with Thiabendazole] results in decreased expression of PNRC1 mRNA (PMID 33854195)
- Chlorpyrifos inhibits the reaction [Propolis results in increased expression of PON1 mRNA] (PMID 31400774)
- Chlorpyrifos inhibits the reaction [Propolis results in increased expression of PON1 protein] (PMID 31400774)
- Chlorpyrifos inhibits the reaction [Streptozocin results in decreased expression of PON1 protein] (PMID 31400774)
- Chlorpyrifos promotes the reaction [Streptozocin results in decreased expression of PON1 mRNA] (PMID 31400774)
- [Propolis co-treated with Chlorpyrifos co-treated with Streptozocin] results in decreased expression of PON1 mRNA (PMID 31400774)
- [Propolis co-treated with Chlorpyrifos co-treated with Streptozocin] results in decreased expression of PON1 protein (PMID 31400774)
- [Propolis co-treated with Chlorpyrifos] results in decreased expression of PON1 mRNA (PMID 31400774)
- [Propolis co-treated with Chlorpyrifos] results in decreased expression of PON1 protein (PMID 31400774)
- Propolis inhibits the reaction [Chlorpyrifos results in decreased expression of PON1 mRNA] (PMID 31400774)
- Propolis inhibits the reaction [Chlorpyrifos results in decreased expression of PON1 protein] (PMID 31400774)
- Propolis inhibits the reaction [[Streptozocin co-treated with Chlorpyrifos] results in decreased expression of PON1 mRNA] (PMID 31400774)
- Propolis inhibits the reaction [[Streptozocin co-treated with Chlorpyrifos] results in decreased expression of PON1 protein] (PMID 31400774)
- [Streptozocin co-treated with Chlorpyrifos] inhibits the reaction [Propolis results in increased expression of PON1 mRNA] (PMID 31400774)
- [Streptozocin co-treated with Chlorpyrifos] inhibits the reaction [Propolis results in increased expression of PON1 protein] (PMID 31400774)
- [Streptozocin co-treated with Chlorpyrifos] results in decreased expression of PON1 mRNA (PMID 31400774)
- [Streptozocin co-treated with Chlorpyrifos] results in decreased expression of PON1 protein (PMID 31400774)
- Streptozocin inhibits the reaction [Chlorpyrifos results in decreased expression of PON1 protein] (PMID 31400774)
- Streptozocin promotes the reaction [Chlorpyrifos results in decreased expression of PON1 mRNA] (PMID 31400774)
- [azoxystrobin co-treated with 2-chloro-N-(4-chlorobiphenyl-2-yl)nicotinamide co-treated with Chlorpyrifos co-treated with Glyphosate co-treated with imidacloprid co-treated with Thiabendazole] results in decreased methylation of POR gene (PMID 33854195)
- [Chlorpyrifos co-treated with Dietary Fats] results in decreased expression of PPARA mRNA (PMID 33994353)
- [azoxystrobin co-treated with 2-chloro-N-(4-chlorobiphenyl-2-yl)nicotinamide co-treated with Chlorpyrifos co-treated with Glyphosate co-treated with imidacloprid co-treated with Thiabendazole] results in decreased expression of PPARD mRNA (PMID 33854195)
- Chlorpyrifos promotes the reaction [iprodione results in decreased expression of PPARGC1A mRNA] (PMID 33586219, 34060014)
- iprodione promotes the reaction [Chlorpyrifos results in decreased expression of PPARGC1A mRNA] (PMID 33586219, 34060014)
- Dietary Fats inhibits the reaction [Chlorpyrifos results in increased secretion of PPY protein] (PMID 31400786)
- [azoxystrobin co-treated with 2-chloro-N-(4-chlorobiphenyl-2-yl)nicotinamide co-treated with Chlorpyrifos co-treated with Glyphosate co-treated with imidacloprid co-treated with Thiabendazole] results in increased expression of PRDM15 mRNA (PMID 33854195)
- [azoxystrobin co-treated with 2-chloro-N-(4-chlorobiphenyl-2-yl)nicotinamide co-treated with Chlorpyrifos co-treated with Glyphosate co-treated with imidacloprid co-treated with Thiabendazole] results in decreased expression of PRELID2 mRNA (PMID 33854195)
- [azoxystrobin co-treated with 2-chloro-N-(4-chlorobiphenyl-2-yl)nicotinamide co-treated with Chlorpyrifos co-treated with Glyphosate co-treated with imidacloprid co-treated with Thiabendazole] results in decreased expression of PRELP mRNA (PMID 33854195)
- acetovanillone analog inhibits the reaction [Chlorpyrifos results in increased cleavage of PRKCD protein] (PMID 29859868)
- STAT1 protein promotes the reaction [Chlorpyrifos results in increased cleavage of PRKCD protein] (PMID 29859868)
- 3-(indol-3-yl)propionic acid inhibits the reaction [Chlorpyrifos results in increased expression of PRL protein] (PMID 34678318)
- [azoxystrobin co-treated with 2-chloro-N-(4-chlorobiphenyl-2-yl)nicotinamide co-treated with Chlorpyrifos co-treated with Glyphosate co-treated with imidacloprid co-treated with Thiabendazole] results in decreased expression of PROSER2 mRNA (PMID 33854195)
- [azoxystrobin co-treated with 2-chloro-N-(4-chlorobiphenyl-2-yl)nicotinamide co-treated with Chlorpyrifos co-treated with Glyphosate co-treated with imidacloprid co-treated with Thiabendazole] results in increased expression of PRPF39 mRNA (PMID 33854195)
- [azoxystrobin co-treated with 2-chloro-N-(4-chlorobiphenyl-2-yl)nicotinamide co-treated with Chlorpyrifos co-treated with Glyphosate co-treated with imidacloprid co-treated with Thiabendazole] results in decreased methylation of PRSS3B gene (PMID 33854195)
- [azoxystrobin co-treated with 2-chloro-N-(4-chlorobiphenyl-2-yl)nicotinamide co-treated with Chlorpyrifos co-treated with Glyphosate co-treated with imidacloprid co-treated with Thiabendazole] results in decreased expression of PSMC2 mRNA (PMID 33854195)
- [azoxystrobin co-treated with 2-chloro-N-(4-chlorobiphenyl-2-yl)nicotinamide co-treated with Chlorpyrifos co-treated with Glyphosate co-treated with imidacloprid co-treated with Thiabendazole] results in decreased expression of PSMC4 mRNA (PMID 33854195)
- [azoxystrobin co-treated with 2-chloro-N-(4-chlorobiphenyl-2-yl)nicotinamide co-treated with Chlorpyrifos co-treated with Glyphosate co-treated with imidacloprid co-treated with Thiabendazole] results in decreased expression of PSMC5 mRNA (PMID 33854195)
- Hesperidin inhibits the reaction [Chlorpyrifos results in increased expression of PTGS2 protein] (PMID 33908150)
- [azoxystrobin co-treated with 2-chloro-N-(4-chlorobiphenyl-2-yl)nicotinamide co-treated with Chlorpyrifos co-treated with Glyphosate co-treated with imidacloprid co-treated with Thiabendazole] results in decreased expression of PTPA mRNA (PMID 33854195)
- [azoxystrobin co-treated with 2-chloro-N-(4-chlorobiphenyl-2-yl)nicotinamide co-treated with Chlorpyrifos co-treated with Glyphosate co-treated with imidacloprid co-treated with Thiabendazole] results in increased expression of PUS10 mRNA (PMID 33854195)
- Dietary Fats inhibits the reaction [Chlorpyrifos results in increased secretion of PYY protein] (PMID 31400786)
- [azoxystrobin co-treated with 2-chloro-N-(4-chlorobiphenyl-2-yl)nicotinamide co-treated with Chlorpyrifos co-treated with Glyphosate co-treated with imidacloprid co-treated with Thiabendazole] results in increased expression of RABEP1 mRNA (PMID 33854195)
- [azoxystrobin co-treated with 2-chloro-N-(4-chlorobiphenyl-2-yl)nicotinamide co-treated with Chlorpyrifos co-treated with Glyphosate co-treated with imidacloprid co-treated with Thiabendazole] results in increased expression of RABL2 mRNA (PMID 33854195)
- [azoxystrobin co-treated with 2-chloro-N-(4-chlorobiphenyl-2-yl)nicotinamide co-treated with Chlorpyrifos co-treated with Glyphosate co-treated with imidacloprid co-treated with Thiabendazole] results in decreased methylation of RAMAC gene (PMID 33854195)
- [azoxystrobin co-treated with 2-chloro-N-(4-chlorobiphenyl-2-yl)nicotinamide co-treated with Chlorpyrifos co-treated with Glyphosate co-treated with imidacloprid co-treated with Thiabendazole] results in decreased expression of RANGAP1 mRNA (PMID 33854195)
- [azoxystrobin co-treated with 2-chloro-N-(4-chlorobiphenyl-2-yl)nicotinamide co-treated with Chlorpyrifos co-treated with Glyphosate co-treated with imidacloprid co-treated with Thiabendazole] results in decreased expression of RARS1 mRNA (PMID 33854195)
- [azoxystrobin co-treated with 2-chloro-N-(4-chlorobiphenyl-2-yl)nicotinamide co-treated with Chlorpyrifos co-treated with Glyphosate co-treated with imidacloprid co-treated with Thiabendazole] results in decreased expression of RBM14 mRNA (PMID 33854195)
- [azoxystrobin co-treated with 2-chloro-N-(4-chlorobiphenyl-2-yl)nicotinamide co-treated with Chlorpyrifos co-treated with Glyphosate co-treated with imidacloprid co-treated with Thiabendazole] results in increased expression of RBM3 mRNA (PMID 33854195)
- [azoxystrobin co-treated with 2-chloro-N-(4-chlorobiphenyl-2-yl)nicotinamide co-treated with Chlorpyrifos co-treated with Glyphosate co-treated with imidacloprid co-treated with Thiabendazole] results in decreased methylation of RBPMS gene (PMID 33854195)
- [Chlorpyrifos co-treated with Ethylenethiourea] results in decreased expression of REEP6 mRNA (PMID 27905518)
- Chlorpyrifos affects the localization of and results in increased phosphorylation of RELA protein (PMID 26524701)
- [Chlorpyrifos co-treated with Dimethoate] results in increased expression of RELA protein (PMID 39419344)
- [Chlorpyrifos co-treated with Lipopolysaccharides] results in increased phosphorylation of RELA protein (PMID 30236991)
- Farnesol inhibits the reaction [Chlorpyrifos results in increased expression of RELA mRNA] (PMID 38849050)
- Farnesol inhibits the reaction [Chlorpyrifos results in increased expression of RELA protein] (PMID 38849050)
- Glycyrrhizic Acid inhibits the reaction [Chlorpyrifos results in increased phosphorylation of RELA protein] (PMID 26524701)
- Hydrogen inhibits the reaction [[Chlorpyrifos co-treated with Lipopolysaccharides] results in increased phosphorylation of RELA protein] (PMID 30236991)
- [azoxystrobin co-treated with 2-chloro-N-(4-chlorobiphenyl-2-yl)nicotinamide co-treated with Chlorpyrifos co-treated with Glyphosate co-treated with imidacloprid co-treated with Thiabendazole] results in increased expression of RESF1 mRNA (PMID 33854195)
- [azoxystrobin co-treated with 2-chloro-N-(4-chlorobiphenyl-2-yl)nicotinamide co-treated with Chlorpyrifos co-treated with Glyphosate co-treated with imidacloprid co-treated with Thiabendazole] results in increased expression of REV1 mRNA (PMID 33854195)
- [azoxystrobin co-treated with 2-chloro-N-(4-chlorobiphenyl-2-yl)nicotinamide co-treated with Chlorpyrifos co-treated with Glyphosate co-treated with imidacloprid co-treated with Thiabendazole] results in increased expression of RFX7 mRNA (PMID 33854195)
- [azoxystrobin co-treated with 2-chloro-N-(4-chlorobiphenyl-2-yl)nicotinamide co-treated with Chlorpyrifos co-treated with Glyphosate co-treated with imidacloprid co-treated with Thiabendazole] results in decreased methylation of RGCC gene (PMID 33854195)
- [azoxystrobin co-treated with 2-chloro-N-(4-chlorobiphenyl-2-yl)nicotinamide co-treated with Chlorpyrifos co-treated with Glyphosate co-treated with imidacloprid co-treated with Thiabendazole] results in decreased expression of RGS16 mRNA (PMID 33854195)
- [azoxystrobin co-treated with 2-chloro-N-(4-chlorobiphenyl-2-yl)nicotinamide co-treated with Chlorpyrifos co-treated with Glyphosate co-treated with imidacloprid co-treated with Thiabendazole] results in increased expression of RHOBTB3 mRNA (PMID 33854195)
- [azoxystrobin co-treated with 2-chloro-N-(4-chlorobiphenyl-2-yl)nicotinamide co-treated with Chlorpyrifos co-treated with Glyphosate co-treated with imidacloprid co-treated with Thiabendazole] results in increased methylation of RNASE10 gene (PMID 33854195)
- [azoxystrobin co-treated with 2-chloro-N-(4-chlorobiphenyl-2-yl)nicotinamide co-treated with Chlorpyrifos co-treated with Glyphosate co-treated with imidacloprid co-treated with Thiabendazole] results in decreased methylation of RND3 gene (PMID 33854195)
- [azoxystrobin co-treated with 2-chloro-N-(4-chlorobiphenyl-2-yl)nicotinamide co-treated with Chlorpyrifos co-treated with Glyphosate co-treated with imidacloprid co-treated with Thiabendazole] results in increased expression of RND3 mRNA (PMID 33854195)
- [azoxystrobin co-treated with 2-chloro-N-(4-chlorobiphenyl-2-yl)nicotinamide co-treated with Chlorpyrifos co-treated with Glyphosate co-treated with imidacloprid co-treated with Thiabendazole] results in decreased expression of RORC mRNA (PMID 33854195)
- [Chlorpyrifos co-treated with Ethylenethiourea] results in decreased expression of RUNX2 mRNA (PMID 27905518)
- [azoxystrobin co-treated with 2-chloro-N-(4-chlorobiphenyl-2-yl)nicotinamide co-treated with Chlorpyrifos co-treated with Glyphosate co-treated with imidacloprid co-treated with Thiabendazole] results in increased methylation of RXYLT1 gene (PMID 33854195)
- [Chlorpyrifos co-treated with Dietary Fats] results in increased expression of RYR1 mRNA (PMID 32289335)
- [azoxystrobin co-treated with 2-chloro-N-(4-chlorobiphenyl-2-yl)nicotinamide co-treated with Chlorpyrifos co-treated with Glyphosate co-treated with imidacloprid co-treated with Thiabendazole] results in decreased methylation of SALL4 gene (PMID 33854195)
- [azoxystrobin co-treated with 2-chloro-N-(4-chlorobiphenyl-2-yl)nicotinamide co-treated with Chlorpyrifos co-treated with Glyphosate co-treated with imidacloprid co-treated with Thiabendazole] results in decreased expression of SARDH mRNA (PMID 33854195)
- [Pyridostigmine Bromide co-treated with DEET co-treated with Permethrin co-treated with Chlorpyrifos] results in increased activity of SCN11A protein (PMID 29803855)
- [azoxystrobin co-treated with 2-chloro-N-(4-chlorobiphenyl-2-yl)nicotinamide co-treated with Chlorpyrifos co-treated with Glyphosate co-treated with imidacloprid co-treated with Thiabendazole] results in increased expression of SCNN1A mRNA (PMID 33854195)
- [azoxystrobin co-treated with 2-chloro-N-(4-chlorobiphenyl-2-yl)nicotinamide co-treated with Chlorpyrifos co-treated with Glyphosate co-treated with imidacloprid co-treated with Thiabendazole] results in increased expression of SDR42E1 mRNA (PMID 33854195)
- [azoxystrobin co-treated with 2-chloro-N-(4-chlorobiphenyl-2-yl)nicotinamide co-treated with Chlorpyrifos co-treated with Glyphosate co-treated with imidacloprid co-treated with Thiabendazole] results in decreased expression of SERPINA1 mRNA (PMID 33854195)
- [azoxystrobin co-treated with 2-chloro-N-(4-chlorobiphenyl-2-yl)nicotinamide co-treated with Chlorpyrifos co-treated with Glyphosate co-treated with imidacloprid co-treated with Thiabendazole] results in decreased expression of SESN2 mRNA (PMID 33854195)
- [azoxystrobin co-treated with 2-chloro-N-(4-chlorobiphenyl-2-yl)nicotinamide co-treated with Chlorpyrifos co-treated with Glyphosate co-treated with imidacloprid co-treated with Thiabendazole] results in decreased expression of SETD6 mRNA (PMID 33854195)
- [azoxystrobin co-treated with 2-chloro-N-(4-chlorobiphenyl-2-yl)nicotinamide co-treated with Chlorpyrifos co-treated with Glyphosate co-treated with imidacloprid co-treated with Thiabendazole] results in increased methylation of SFRP2 gene (PMID 33854195)
- [azoxystrobin co-treated with 2-chloro-N-(4-chlorobiphenyl-2-yl)nicotinamide co-treated with Chlorpyrifos co-treated with Glyphosate co-treated with imidacloprid co-treated with Thiabendazole] results in increased expression of SH3BP2 mRNA (PMID 33854195)
- [azoxystrobin co-treated with 2-chloro-N-(4-chlorobiphenyl-2-yl)nicotinamide co-treated with Chlorpyrifos co-treated with Glyphosate co-treated with imidacloprid co-treated with Thiabendazole] results in decreased expression of SIGIRR mRNA (PMID 33854195)
- [azoxystrobin co-treated with 2-chloro-N-(4-chlorobiphenyl-2-yl)nicotinamide co-treated with Chlorpyrifos co-treated with Glyphosate co-treated with imidacloprid co-treated with Thiabendazole] results in increased expression of SIK2 mRNA (PMID 33854195)
- [iprodione co-treated with Chlorpyrifos] results in decreased expression of SIRT1 mRNA (PMID 33586219)
- iprodione promotes the reaction [Chlorpyrifos results in decreased expression of SIRT1 mRNA] (PMID 34060014)
- [azoxystrobin co-treated with 2-chloro-N-(4-chlorobiphenyl-2-yl)nicotinamide co-treated with Chlorpyrifos co-treated with Glyphosate co-treated with imidacloprid co-treated with Thiabendazole] results in increased expression of SLC12A6 mRNA (PMID 33854195)
- [azoxystrobin co-treated with 2-chloro-N-(4-chlorobiphenyl-2-yl)nicotinamide co-treated with Chlorpyrifos co-treated with Glyphosate co-treated with imidacloprid co-treated with Thiabendazole] results in increased expression of SLC20A1 mRNA (PMID 33854195)
- [azoxystrobin co-treated with 2-chloro-N-(4-chlorobiphenyl-2-yl)nicotinamide co-treated with Chlorpyrifos co-treated with Glyphosate co-treated with imidacloprid co-treated with Thiabendazole] results in decreased expression of SLC25A39 mRNA (PMID 33854195)
- [azoxystrobin co-treated with 2-chloro-N-(4-chlorobiphenyl-2-yl)nicotinamide co-treated with Chlorpyrifos co-treated with Glyphosate co-treated with imidacloprid co-treated with Thiabendazole] results in increased expression of SLC26A6 mRNA (PMID 33854195)
- [azoxystrobin co-treated with 2-chloro-N-(4-chlorobiphenyl-2-yl)nicotinamide co-treated with Chlorpyrifos co-treated with Glyphosate co-treated with imidacloprid co-treated with Thiabendazole] results in decreased expression of SLC37A2 mRNA (PMID 33854195)
- [azoxystrobin co-treated with 2-chloro-N-(4-chlorobiphenyl-2-yl)nicotinamide co-treated with Chlorpyrifos co-treated with Glyphosate co-treated with imidacloprid co-treated with Thiabendazole] results in decreased methylation of SLK gene (PMID 33854195)
- [azoxystrobin co-treated with 2-chloro-N-(4-chlorobiphenyl-2-yl)nicotinamide co-treated with Chlorpyrifos co-treated with Glyphosate co-treated with imidacloprid co-treated with Thiabendazole] results in increased expression of SMAD7 mRNA (PMID 33854195)
- [azoxystrobin co-treated with 2-chloro-N-(4-chlorobiphenyl-2-yl)nicotinamide co-treated with Chlorpyrifos co-treated with Glyphosate co-treated with imidacloprid co-treated with Thiabendazole] results in decreased methylation of SMPX gene (PMID 33854195)
- acetovanillone analog inhibits the reaction [Chlorpyrifos results in increased phosphorylation of SNCA protein] (PMID 29859868)
- [azoxystrobin co-treated with 2-chloro-N-(4-chlorobiphenyl-2-yl)nicotinamide co-treated with Chlorpyrifos co-treated with Glyphosate co-treated with imidacloprid co-treated with Thiabendazole] results in decreased expression of SNRNP200 mRNA (PMID 33854195)
- [azoxystrobin co-treated with 2-chloro-N-(4-chlorobiphenyl-2-yl)nicotinamide co-treated with Chlorpyrifos co-treated with Glyphosate co-treated with imidacloprid co-treated with Thiabendazole] results in increased expression of SNX4 mRNA (PMID 33854195)
- [azoxystrobin co-treated with 2-chloro-N-(4-chlorobiphenyl-2-yl)nicotinamide co-treated with Chlorpyrifos co-treated with Glyphosate co-treated with imidacloprid co-treated with Thiabendazole] results in increased expression of SOCS3 mRNA (PMID 33854195)
- Acetylcysteine inhibits the reaction [Chlorpyrifos results in decreased expression of SOD1 protein] (PMID 22714038)
- Berberine inhibits the reaction [Chlorpyrifos results in decreased activity of SOD1 protein] (PMID 35439518)
- Acetylcysteine inhibits the reaction [Chlorpyrifos results in decreased expression of SOD2 protein] (PMID 22714038)
- Plant Extracts inhibits the reaction [Chlorpyrifos results in decreased expression of SOD2 mRNA] (PMID 31823260)
- [azoxystrobin co-treated with 2-chloro-N-(4-chlorobiphenyl-2-yl)nicotinamide co-treated with Chlorpyrifos co-treated with Glyphosate co-treated with imidacloprid co-treated with Thiabendazole] results in decreased expression of SOD3 mRNA (PMID 33854195)
- [azoxystrobin co-treated with 2-chloro-N-(4-chlorobiphenyl-2-yl)nicotinamide co-treated with Chlorpyrifos co-treated with Glyphosate co-treated with imidacloprid co-treated with Thiabendazole] results in increased methylation of SOHLH1 gene (PMID 33854195)
- [azoxystrobin co-treated with 2-chloro-N-(4-chlorobiphenyl-2-yl)nicotinamide co-treated with Chlorpyrifos co-treated with Glyphosate co-treated with imidacloprid co-treated with Thiabendazole] results in increased expression of SPAG1 mRNA (PMID 33854195)
- STAT1 protein affects the reaction [Chlorpyrifos results in increased expression of SQSTM1 protein] (PMID 29859868)
- [azoxystrobin co-treated with 2-chloro-N-(4-chlorobiphenyl-2-yl)nicotinamide co-treated with Chlorpyrifos co-treated with Glyphosate co-treated with imidacloprid co-treated with Thiabendazole] results in decreased methylation of SRD5A2 gene (PMID 33854195)
- Dietary Fats promotes the reaction [Chlorpyrifos results in increased expression of SREBF1 mRNA] (PMID 33994353)
- [azoxystrobin co-treated with 2-chloro-N-(4-chlorobiphenyl-2-yl)nicotinamide co-treated with Chlorpyrifos co-treated with Glyphosate co-treated with imidacloprid co-treated with Thiabendazole] results in increased expression of SRRM2 mRNA (PMID 33854195)
- [azoxystrobin co-treated with 2-chloro-N-(4-chlorobiphenyl-2-yl)nicotinamide co-treated with Chlorpyrifos co-treated with Glyphosate co-treated with imidacloprid co-treated with Thiabendazole] results in increased expression of SRSF5 mRNA (PMID 33854195)
- [azoxystrobin co-treated with 2-chloro-N-(4-chlorobiphenyl-2-yl)nicotinamide co-treated with Chlorpyrifos co-treated with Glyphosate co-treated with imidacloprid co-treated with Thiabendazole] results in increased expression of STARD9 mRNA (PMID 33854195)
- acetovanillone analog inhibits the reaction [Chlorpyrifos results in increased expression of and results in increased phosphorylation of STAT1 protein] (PMID 29859868)
- Chlorpyrifos results in increased activity of and results in increased phosphorylation of STAT1 protein (PMID 29859868)
- Chlorpyrifos results in increased expression of and results in increased phosphorylation of STAT1 protein (PMID 29859868)
- [azoxystrobin co-treated with 2-chloro-N-(4-chlorobiphenyl-2-yl)nicotinamide co-treated with Chlorpyrifos co-treated with Glyphosate co-treated with imidacloprid co-treated with Thiabendazole] results in decreased expression of SUSD2 mRNA (PMID 33854195)
- [azoxystrobin co-treated with 2-chloro-N-(4-chlorobiphenyl-2-yl)nicotinamide co-treated with Chlorpyrifos co-treated with Glyphosate co-treated with imidacloprid co-treated with Thiabendazole] results in decreased expression of SYMPK mRNA (PMID 33854195)
- [azoxystrobin co-treated with 2-chloro-N-(4-chlorobiphenyl-2-yl)nicotinamide co-treated with Chlorpyrifos co-treated with Glyphosate co-treated with imidacloprid co-treated with Thiabendazole] results in decreased expression of TAT mRNA (PMID 33854195)
- [azoxystrobin co-treated with 2-chloro-N-(4-chlorobiphenyl-2-yl)nicotinamide co-treated with Chlorpyrifos co-treated with Glyphosate co-treated with imidacloprid co-treated with Thiabendazole] results in increased expression of TDP2 mRNA (PMID 33854195)
- [azoxystrobin co-treated with 2-chloro-N-(4-chlorobiphenyl-2-yl)nicotinamide co-treated with Chlorpyrifos co-treated with Glyphosate co-treated with imidacloprid co-treated with Thiabendazole] results in increased expression of TEAD2 mRNA (PMID 33854195)
- [azoxystrobin co-treated with 2-chloro-N-(4-chlorobiphenyl-2-yl)nicotinamide co-treated with Chlorpyrifos co-treated with Glyphosate co-treated with imidacloprid co-treated with Thiabendazole] results in decreased expression of TECR mRNA (PMID 33854195)
